Organism: Homo sapiens
Source: CORUM
Cell line: yeast
Purification: two hybrid
Reference: PMID 9632709

Subunits (2):
- RARA (retinoic acid receptor alpha): Retinoic acid receptor alpha
- SNW1 (SNW domain containing 1): SNW domain-containing protein 1

Complex: RARA-SNW1 complex
Functions: nucleus; positive regulation of DNA-templated transcription; cellular response to retinoic acid
Drugs: Using (VDRE)-TK-GH reporter gene experiments in COS-7 cells, it was shown that tretinoin (all-trans retinoic acid; atRA) increases the activity of the RARA-SNW1 complex (PMID: 9632709).
